Dias2019 - GSM model of S. pneumoniae R6 (BioModels BIOMD0000001090): Cysteine and methionine metabolism
Organism: Streptococcus pneumoniae R6
15 reactions and 13 genes.

1. ATP+L-Aspartate=>ADP+4-Phospho-L-aspartate (R00480_C3_cytop), EC 2.7.2.4
   L-Aspartate + ATP => 4-Phospho-L-aspartate + ADP  (cytoplasmic)
   Genes: lysC [spr0374]

2. 4-Phospho-L-aspartate+NADPH+H+=>L-Aspartate4-semialdehyde+Orthophosphate+NADP+ (R02291_C3_cytop), EC 1.2.1.11
   H+ + 4-Phospho-L-aspartate + NADPH => NADP+ + L-Aspartate 4-semialdehyde + Orthophosphate  (cytoplasmic)
   Genes: asd [spr0918]

3. L-Aspartate4-semialdehyde+NADPH+H+=>L-Homoserine+NADP+ (R01775_C3_cytop), EC 1.1.1.3
   H+ + L-Aspartate 4-semialdehyde + NADPH => L-Homoserine + NADP+  (cytoplasmic)
   Genes: hom [spr1219]

4. Succinyl-CoA+L-Homoserine=>CoA+O-Succinyl-L-homoserine (R01777_C3_cytop), EC 2.3.1.46
   L-Homoserine + Succinyl-CoA => CoA + O-Succinyl-L-homoserine  (cytoplasmic)
   Genes: metA [spr1434]

5. O-Succinyl-L-homoserine+L-Cysteine=>L-Cystathionine+Succinate (R03260_C3_cytop), EC 2.5.1.48
   O-Succinyl-L-homoserine + L-Cysteine => L-Cystathionine + Succinate  (cytoplasmic)
   Genes: metB [spr1377]

6. L-Cystathionine+H2O=>L-Homocysteine+NH3+Pyruvate (R01286_C3_cytop), EC 4.4.1.8
   L-Cystathionine + H2O => L-Homocysteine + NH3 + Pyruvate  (cytoplasmic)
   Genes: patB [spr1376]

7. 5-Methyltetrahydrofolate+L-Homocysteine=>Tetrahydrofolate+L-Methionine (R00946_C3_cytop), EC 2.1.1.13
   L-Homocysteine + 5-Methyltetrahydrofolate => Tetrahydrofolate + L-Methionine  (cytoplasmic)

8. ATP+L-Methionine+H2O=>Orthophosphate+Diphosphate+S-Adenosyl-L-methionine (R00177_C3_cytop), EC 2.5.1.6
   H2O + ATP + L-Methionine => S-Adenosyl-L-methionine + Orthophosphate + Diphosphate  (cytoplasmic)
   Genes: metK [spr0671]

9. S-Adenosyl-L-methionine+H+=>S-Adenosylmethioninamine+CO2 (R00178_C3_cytop), EC 4.1.1.50
   H+ + S-Adenosyl-L-methionine => S-Adenosylmethioninamine + CO2  (cytoplasmic)

10. S-Adenosylmethioninamine+Putrescine=>5'-Methylthioadenosine+Spermidine+H+ (R01920_C3_cytop), EC 2.5.1.16
   S-Adenosylmethioninamine + Putrescine => H+ + 5'-Methylthioadenosine + Spermidine  (cytoplasmic)
   Genes: speE [spr0819]

11. 5'-Methylthioadenosine+H2O=>Adenine+5-Methylthio-D-ribose (R01401_C3_cytop), EC 3.2.2.16, 3.2.2.9
   H2O + 5'-Methylthioadenosine => 5-Methylthio-D-ribose + Adenine  (cytoplasmic)
   Genes: pfs [spr0894] or pfs [spr0894]

12. S-Adenosylmethioninamine+Spermidine<=>5'-Methylthioadenosine+Spermine+H+ (R02869_C3_cytop), EC 2.5.1.16, 2.5.1.22
   S-Adenosylmethioninamine + Spermidine <=> H+ + 5'-Methylthioadenosine + Spermine  (cytoplasmic)
   Genes: speE [spr0819] or spr0407

13. O-Succinyl-L-homoserine+H2O=>2-Oxobutanoate+Succinate+NH3 (R00999_C3_cytop), EC 2.5.1.48
   H2O + O-Succinyl-L-homoserine => NH3 + Succinate + 2-Oxobutanoate  (cytoplasmic)
   Genes: spr1374 or metB [spr1377]

14. L-Aspartate4-semialdehyde+NADH+H+=>L-Homoserine+NAD+ (R01773_C3_cytop), EC 1.1.1.3
   NADH + H+ + L-Aspartate 4-semialdehyde => L-Homoserine + NAD+  (cytoplasmic)
   Genes: hom [spr1219]

15. L-Serine=>Dehydroalanine+H2O (R00590_C3_cytop), EC 4.3.1.17
   L-Serine => H2O + Dehydroalanine  (cytoplasmic)
   Genes: sdaA [spr0094] or sdaB [spr0095]

Genes: lysC, asd, sdaA, sdaB, metA, hom, metK, patB, speE, pfs, metB, spr1374, spr0407